Organism: Thermotoga naphthophila RKU-10
Source: RegPrecise 3
Regulator type: RNA regulatory element
Size: 8 genes in 1 operons
Method: comparative genomics reconstruction; positions are relative to the first gene's start codon

Regulated operons:
Operon asd-dapF-dapA-dapB-dapD-lysC-lysA-dapL
  Element: GACCCGACGGAGGCG... at -266 (score 85.6)
  asd (Tnap_1286): Aspartate-semialdehyde dehydrogenase (EC 1.2.1.11)
  dapF (Tnap_1287): Diaminopimelate epimerase (EC 5.1.1.7)
  dapA (Tnap_1288): Dihydrodipicolinate synthase (EC 4.2.1.52)
  dapB (Tnap_1289): Dihydrodipicolinate reductase (EC 1.3.1.26)
  dapD (Tnap_1290): 2,3,4,5-tetrahydropyridine-2,6-dicarboxylate N-acetyltransferase (EC 2.3.1.89)
  lysC (Tnap_1291): Aspartokinase (EC 2.7.2.4)
  lysA (Tnap_1292): Diaminopimelate decarboxylase (EC 4.1.1.20)
  dapL (Tnap_1293): N-acetyl-L,L-diaminopimelate deacetylase (EC 3.5.1.47)

Regulon: Lysine regulon
Biological process: Lysine biosynthesis
Effector: Lysine
Regulator family: RF00168
Regulog: Lysine - Thermotogales
